TMEM95 (Homo sapiens): relations recorded in Comparative Toxicogenomics Database

TMEM95 is affected by 2,3,7,8-tetrachlorodibenzodioxine [PMID 22574217]; aflatoxin B1 [PMID 30157460]; benzo[a]pyrene [PMID 27901495].